MetaCyc pathway: carbon tetrachloride degradation I

8 reactions in ModelSEED biochemistry, ordered through shared intermediates.

1. rxn20734 | R525-RXN.c | H+ + Tetrachloromethane <=> Cl- + Chloroform
2. rxn20735 | R526-RXN.c | H+ + Chloroform <=> Cl- + Dichloromethane
3. rxn20736 | R527-RXN.c | Cl- + Methyl chloride => H+ + Dichloromethane
4. rxn42652 | unnamed reaction | Dichloromethane + Donor-H2 <=> H+ + Cl- + Methyl chloride + Acceptor
5. rxn24905 | RXN-8410.c | Cl- + Methane => H+ + Methyl chloride
6. rxn47553 | unnamed reaction | Methyl chloride + Donor-H2 <=> H+ + Cl- + Methane + Acceptor
7. rxn42465 | unnamed reaction | O2 + 5 H+ + Tetrachloromethane + 6 Reduced-Putidaredoxins <=> 2 H2O + Cl- + Chloroform + 6 Oxidized-Putidaredoxins
8. rxn42725 | unnamed reaction | Chloroform + Donor-H2 <=> H+ + Cl- + Dichloromethane + Acceptor

Classes: Carbon Tetrachloride Degradation; Chlorinated Compound Degradation; Degradation/Utilization/Assimilation